Pathway figure: Acupuncture holds promise for reducing brain injury of delayed thrombolysis by modulating astrocyte polarization and neuroinflammation
Paper: Acupuncture regulates astrocyte neurotoxic polarization to protect blood–brain barrier integrity in delayed thrombolysis through mediating ERK1/2/Cx43 axis. Zhi-Hui Zhang, et al. IBRO Neurosci Rep. 2025 Jun;18(NA). PMC12022658, F0
Automatic matches of the figure's words to Homo sapiens gene names (unchecked): PCSK5, MAPK3, MAPK1, GJA1, IL6, TNF

Caption: Acupuncture holds promise for reducing brain injury of delayed thrombolysis by modulating astrocyte polarization and neuroinflammation. It suppresses inflammatory cytokine production and C3 expression, thereby alleviating neuroinflammation and preserving blood-brain barrier integrity. These effects are primarily driven by the inhibition of neurotoxic astrocyte polarization via the ERK1/2-Cx43 signaling pathway
